Text mining of the figure suggests these Drosophila melanogaster genes: aa, ag, InR, ras, Pdk1, Dsor1

Caption: Generalized insulin signal transduction pathways. Selected orthologous receptor and pathway elements from human (Hs), D. melanogaster (Dm) (, ), A. aegypti (Aa) (, ) and A. gambiae (Ag) () are indicated.
Paper: Induction of Nitric Oxide Synthase in Anopheles stephensi by Plasmodium falciparum: Mechanism of Signaling and the Role of Parasite Glycosylphosphatidylinositols . Junghwa Lim, et al. Infect Immun. 2005 May;73(5):2778-2789. PMC1087374, F1
Pathway figure: Generalized insulin signal transduction pathways
